Pathway figure: Ancient Adversary – HERV-K (HML-2) in Cancer
Paper: Ancient Adversary – HERV-K (HML-2) in Cancer. Eoin Dervan, et al. Front Oncol. 2021;11:658489. PMC8155577, F2
Candidate Homo sapiens genes, from OCR of the figure and alias matching: TLR3, IRF3, IRF7, IL10, MAVS, TLR8, TF, AR, MDM2, CTNNB1
Candidate Mus musculus genes, from OCR of the figure and alias matching: Tlr3, Irf3, Irf7, Il10, Mavs, Tlr8, Ar, Myc, Mdm2, Ctnnb1

Caption: Potential Mechanisms and Molecular Underpinnings of HML-2 Induced Oncogenesis/Tumour Promotion. HML-2 Gag and Env are known to be immunogenic and may contribute to chronic tumour-promoting inflammation. In addition, HML-2 ssRNA binds and activates Toll-like receptor 8 (TLR8), while HML-2 and other HERV-derived dsRNAs may activate Toll-like receptor 3 (TLR3) and the melanoma differentiation-associated protein 5 (MDA5)/mitochondrial antiviral signalling protein (MAVS) pathway to elicit a type I IFN response and nuclear factor -κB (NF-κB) activation. Conversely, Env has been shown to possess an immunosuppressive domain and may inhibit peripheral blood mononuclear cell (PBMC) activation via interleukin-10 (IL-10) to aid tumour immune escape. Rec inhibits the androgen receptor (AR) repressor proteins human small glutamine-rich tetratricopeptide repeat (hSGT) and testicular zinc finger protein (TZFP), potentially forming a positive feedforward loop driving chronic HML-2 transcription and AR activation. Np9 has been shown to activate multiple oncogenic signalling pathways (including ERK, Akt, NOTCH and β-catenin), while both accessory proteins have been shown to induce c-Myc transcriptional derepression by inhibiting the promyelocytic leukaemia zinc finger protein (PLZF). Np9 can also bind and inhibit the E3 ubiquitin ligase mouse double minute 2 homolog (MDM2), however, the impact of the resultant p53 stabilisation would likely depend on p53 mutational status. Finally, HML-2 insertions may regulate neighbouring gene expression by (1) recruiting histone methyltransferases (HMT) or histone acetyltransferases (HAT) to regulate chromatin accessibility, or (2) serve as alternative enhancer regions that drive adjacent gene transcription. Created with BioRender.com.
